STX1A (Homo sapiens): relations recorded in Comparative Toxicogenomics Database

STX1A is affected by 17beta-estradiol [PMID 22574217, 23019147]; Arsenic [PMID 25304211, 32525701]; N(alpha)-methyl-L-tryptophan [PMID 31054353]; S-(1,2-dichlorovinyl)-L-cysteine [PMID 35811015]; acrolein [PMID 32699268]; aflatoxin B1 [PMID 22100608]; all-trans-retinoic acid [PMID 15498508]; alpha-pinene [PMID 32699268]; aristolochic acid A [PMID 33212167]; bisphenol A [PMID 15223131, 30816183, 31601247, 32156529, 32528016, 34947998 and 1 more]; cisplatin [PMID 27392435]; copper(II) sulfate [PMID 19549813]; crocidolite asbestos [PMID 18687144]; cyclosporin A [PMID 20106945, 25562108]; cylindrospermopsin [PMID 24921660]; diazinon [PMID 22964155]; doxorubicin [PMID 29803840]; hydrogen peroxide [PMID 21179406]; ivermectin [PMID 32959892]; lipopolysaccharide [PMID 35811015]; ozone [PMID 32699268]; paracetamol [PMID 29067470, 33387578]; phenobarbital [PMID 19159669]; quercetin [PMID 21632981]; raloxifene hydrochloride [PMID 15849065].
STX1A is affected by silicon dioxide [PMID 25351596]; sunitinib [PMID 31533062]; tamibarotene [PMID 15498508]; temozolomide [PMID 31758290]; troglitazone [PMID 19140230]; volatile organic compound [PMID 32699268].